Reaction: a peptide with a C-terminal glycine + an alpha amino acid = a peptide with a penultimate glycine + H2O
Not balanced or not checked.
Compounds:
- a peptide with a C-terminal glycine (MNXM148817; metacycM:Peptide-with-C-terminal-Glycine), C4H5N2O3*2, charge -1, SMILES [*]N[C@@H]([*])C(=O)NCC(=O)[O-]
- an alpha amino acid (MNXM735841; metacycM:Alpha-Amino-Acids), C2H4NO2*, charge 0, SMILES [*]C([NH3+])C(=O)[O-]
- a peptide with a penultimate glycine (MNXM166806; metacycM:Peptide-with-penultimate-Glycine), C6H7N3O4*3, charge -1, SMILES [*]N[C@@H]([*])C(=O)NCC(=O)N[C@@H]([*])C(=O)[O-]
- H2O (WATER; mnx:WATER), H2O, charge 0, SMILES [H]O[H]

The same reaction in each source database:
- MetaCyc: a peptide with a penultimate glycine + H2O => a peptide with a C-terminal glycine + an amino acid

Names: Gly-Xaa carboxypeptidase
EC numbers: 3.4.17.4 (Gly-Xaa carboxypeptidase)
Source identifiers: MetaCyc GLY-X-CARBOXYPEPTIDASE-RXN
MetaNetX MNXR115934
